MNXR171371: reaction in the MetaNetX namespace

Reaction: N(6)-tetradecanoyl-L-lysyl-[protein] (MNXM1091076) + CoA (MNXM727276) = L-lysyl-[protein] (MNXM1091310) + tetradecanoyl-CoA (MNXM1104283)
Not balanced or not checked.
Compounds:
- N(6)-tetradecanoyl-L-lysyl-[protein] (MNXM1091076; rheaG:15437)
- CoA (MNXM727276; chebi:57287), C21H32N7O16P3S, charge -4, SMILES CC(C)(COP(=O)([O-])OP(=O)([O-])OC[C@H]1O[C@@H](N2C=NC3=C2N=CN=C3N)[C@H](O)[C@@H]1OP(=O)([O-])[O-])[C@@H](O)C(=O)NCCC(=O)NCCS
- L-lysyl-[protein] (MNXM1091310; rheaG:9752)
- tetradecanoyl-CoA (MNXM1104283; chebi:57385), C35H58N7O17P3S, charge -4, SMILES CCCCCCCCCCCCCC(=O)SCCNC(=O)CCNC(=O)[C@H](O)C(C)(C)COP(=O)([O-])OP(=O)([O-])OC[C@H]1O[C@@H](N2C=NC3=C2N=CN=C3N)[C@H](O)[C@@H]1OP(=O)([O-])[O-]

The same reaction in each source database:
- Rhea 59752: tetradecanoyl-CoA + L-lysyl-[protein] = N(6)-tetradecanoyl-L-lysyl-[protein] + CoA + H(+)
